Organism: Rhizobium etli (strain CIAT 652)

Sub-pathway: menaquinol from 1,4-dihydroxy-2-naphthoate
Step 2 of 2: Ubiquinone/menaquinone biosynthesis C-methyltransferase UbiE, gene ubiE (RHECIAT_CH0000392), UniProt B3PZ92, EC 2.1.1.163, 2.1.1.201
  a 2-demethylmenaquinol + S-adenosyl-L-methionine = a menaquinol + S-adenosyl-L-homocysteine + H(+) [RHEA:42640]
  a 2-methoxy-6-(all-trans-polyprenyl)benzene-1,4-diol + S-adenosyl-L-methionine = a 5-methoxy-2-methyl-3-(all-trans-polyprenyl)benzene-1,4-diol + S-adenosyl-L-homocysteine + H(+) [RHEA:28286]
  Evidence for the pathway: by sequence model

Pathway: menaquinone biosynthesis (quinol/quinone metabolism) in Rhizobium etli (strain CIAT 652).
